Organism: Homo sapiens
Source: CORUM
Cell line: HEK293 cells
Purification: coimmunoprecipitation; far western blotting; chromatography technology
Reference: PMID 29729098

Subunits (2):
- PIK3CA (phosphatidylinositol-4,5-bisphosphate 3-kinase catalytic subunit alpha): Phosphatidylinositol 4,5-bisphosphate 3-kinase catalytic subunit alpha isoform
- TRAF6 (TNF receptor associated factor 6): TNF receptor-associated factor 6

Complex: PIK3CA-TRAF6 complex
The PI3K-AKT signaling pathway regulates cell survival, proliferation, and migration. An abnormal activation of PI3K plays an important role in cancer development. TRAF6 was identified as a novel PIK3CA regulator. It interacts with and ubiquitinates PIK3CA, the PI3K catalytic subunit, to enhance PI3K activation. Overexpression of TRAF6 greatly enhances PI3K activation, leading to an increase in AKT phosphorylation and cell growth (PMID: 29729098).
Synonyms: p110alpha-RNF85 complex
Functions: regulation of cell growth; protein ubiquitination; phosphatidylinositol 3-kinase catalytic subunit binding; phosphatidylinositol 3-kinase binding
Disease: TRAF6 is involved in multiple human malignancies (PMID: 29729098).
Drugs: Copanlisib inhibits the catalytic activity of all four PI3Kisoforms (P110alpha, P110beta, P110delta, and P110gamma), with the highest selectivity for the PI3Kalpha and PI3Kdelta isoforms. These isoforms are commonly found in malignant B cells, namely chronic lymphocytic lymphoma (CLL) and diffuse large B cell lymphoma (DLBCL) (PMID: 33889376). Alpelisib (BYL719) is an orally bioavailable, small-molecule, alpha-specific PI3K inhibitor that selectively inhibits p110alpha approximately 50 times as strongly as other isoforms. The combination of alpelisib with fulvestrant had synergistic antitumor activity (PMID: 31091374).
